ech-4, Protein ECH-4 (Caenorhabditis elegans)
=============================================

Lipid-related gene in the LIPID MAPS Proteome Database (LMP007955). Gene ID 174665. UniProt Q09603.

Synonyms: CELE_R06F6.9
Similarity: Contains ACB (acyl-CoA-binding) domain.
GO function: catalytic activity (IEA); fatty-acyl-CoA binding (IEA)
GO process: fatty acid beta-oxidation (IMP); lipid storage (IMP)
Domains: Acyl-CoA-binding protein, ACBP; ClpP/crotonase-like domain; Crotonase_core_superfam; FERM/acyl-CoA-binding protein, 3-helical bundle